Pathway: L-lysine biosynthesis via DAP pathway
Organism: Clavibacter sepedonicus (Clavibacter michiganensis subsp. sepedonicus)

Class: Amino-acid biosynthesis

Sub-pathway: (S)-tetrahydrodipicolinate from L-aspartate
Step 4 of 4: 4-hydroxy-tetrahydrodipicolinate reductase, gene dapB (CMS1194), UniProt B0RGX5, EC 1.17.1.8
  (S)-2,3,4,5-tetrahydrodipicolinate + NAD(+) + H2O = (2S,4S)-4-hydroxy-2,3,4,5-tetrahydrodipicolinate + NADH + H(+) [RHEA:35323]
  (S)-2,3,4,5-tetrahydrodipicolinate + NADP(+) + H2O = (2S,4S)-4-hydroxy-2,3,4,5-tetrahydrodipicolinate + NADPH + H(+) [RHEA:35331]
  Location: Cytoplasm
  Evidence for the pathway: by sequence model

Sub-pathway: DL-2,6-diaminopimelate from LL-2,6-diaminopimelate
Step 1 of 1: Diaminopimelate epimerase, gene dapF (CMS1212), UniProt B0RHB0, EC 5.1.1.7
  (2S,6S)-2,6-diaminopimelate = meso-2,6-diaminopimelate [RHEA:15393]
  Location: Cytoplasm
  Function: Catalyzes the stereoinversion of LL-2,6-diaminopimelate (L,L-DAP) to meso-diaminopimelate (meso-DAP), a precursor of L-lysine and an essential component of the bacterial peptidoglycan.
  Evidence for the pathway: by sequence model
